21-deoxycortisol
Mus musculus, Comparative Toxicogenomics Database, MeSH C003556

Effects on cell and tissue processes:
- [PRKAR1A gene mutant form results in increased activation of protein kinase A activity] which results in increased secretion of 21-deoxycortisol, in Plasma (PMID 29367455)
- [Heroin affects steroid metabolic process] which results in decreased abundance of 21-deoxycortisol, in Liver (PMID 36502556)
